Lacto-N-biose (cpd03808) in ModelSEED biochemistry

formula C14H25NO11, charge 0, mass 383.0; SMILES CC(=O)N[C@H]1C(O)O[C@H](CO)[C@@H](O)[C@@H]1O[C@@H]1O[C@H](CO)[C@H](O)[C@H](O)[C@H]1O; InChIKey HMQPEDMEOBLSQB-RPHKZZMBSA-N

Synonyms: 2-acetamido-2-deoxy-3-O-beta-D-galactopyranosyl-D-glucopyranose; BETA-D-GAL-1-3-D-GLCNAC; Galbeta1,3GlcNAc; Galbeta1-3GlcNAc; WURCS=2.0/2,2,1/[a2122h-1x_1-5_2*NCC/3=O][a2112h-1b_1-5]/1-2/a3-b1; beta-D-Gal-(1->3)-D-GlcNAc; beta-D-Gal-1-3-D-GlcNAc; beta-D-Galactopyranosyl-(1->3)-N-acetyl-D-glucosamine

KEGG C06372, G00284; MetaCyc BETA-D-GAL-1-3-D-GLCNAC; ChEBI 27707

Formed in:
- H2O + Lacto-N-tetraose <=> Lacto-N-biose + beta-D-Gal-(1->4)-D-Glc (rxn03502, EC 3.2.1.140)
- H2O + Lacto-N-tetraose <=> beta-Lactose + Lacto-N-biose (rxn15525, EC 3.2.1.140)
- H2O + Lacto-N-tetraose <=> LACT + Lacto-N-biose (rxn39487, EC 3.2.1.140)
- GDP + alpha-colitosyl-(1->2)-beta-D-galactosyl-(1->3)-N-acetyl-D-glucosamine => Lacto-N-biose + GDP-L-colitose (rxn47384)
Consumed in:
- Phosphate + Lacto-N-biose <=> N-Acetyl-D-glucosamine + D-Galactose 1-phosphate (rxn03634, EC 2.4.1.211)
- Phosphate + Lacto-N-biose <=> D-Galactose 1-phosphate + N-Acetyl-beta-D-glucosamine (rxn15537, EC 2.4.1.211)
- Lacto-N-biose + GDP-L-colitose <=> GDP + H+ + alpha-L-colitosyl-(1->2)-beta-D-galactosyl-(1->3)-N-acetyl-D-glucosamine (rxn52805)
- Lacto-N-biose + GDP-beta-L-fucose <=> GDP + H+ + beta-D-galactosyl-(1->3)-[alpha-L-fucosyl-(1->4)]-N-acetyl-D-glucosamine (rxn55344)